UNC1215
organism not stated, Comparative Toxicogenomics Database, MeSH C580998

Interactions in context:
- UNC1215 binds to and results in decreased activity of L3MBTL3 protein (PMID 24040942)
